Fabp1, Scp2 mouse PMID:27940000
Organism: Mus musculus
Type: Gene Ontology causal activity model

Steps, upstream to downstream:
1. activity of Fabp1 [PMID 27940000]
   is causally upstream of or within step 2 (lipid metabolic process) [PMID 27940000]

2. lipid metabolic process
   occurs in: liver [PMID 27940000]

3. activity of Scp2 [PMID 27940000]
   is causally upstream of or within step 4 (lipid metabolic process) [PMID 27940000]

4. lipid metabolic process
   occurs in: liver [PMID 27940000]

5. activity of Fabp1 [PMID 27940000]
   is causally upstream of or within step 6 (phospholipid metabolic process) [PMID 27940000]

6. phospholipid metabolic process
   occurs in: liver [PMID 27940000]

7. activity of Scp2 [PMID 27940000]
   is causally upstream of or within step 8 (phospholipid metabolic process) [PMID 27940000]

8. phospholipid metabolic process
   occurs in: liver [PMID 27940000]

9. activity of Fabp1 [PMID 27940000]
   is causally upstream of or within step 10 (gene expression) [PMID 27940000]

10. gene expression
   occurs in: liver [PMID 27940000]

11. activity of Scp2 [PMID 27940000]
   is causally upstream of or within step 12 (gene expression) [PMID 27940000]

12. gene expression
   occurs in: liver [PMID 27940000]

13. activity of Fabp1 [PMID 27940000]
   is causally upstream of or within step 14 (fatty acid biosynthetic process) [PMID 27940000]

14. fatty acid biosynthetic process
   occurs in: liver [PMID 27940000]

15. activity of Scp2 [PMID 27940000]
   is causally upstream of or within step 16 (fatty acid biosynthetic process) [PMID 27940000]

16. fatty acid biosynthetic process
   occurs in: liver [PMID 27940000]

17. activity of Fabp1 [PMID 27940000]
   is causally upstream of or within step 18 (triglyceride biosynthetic process) [PMID 27940000]

18. triglyceride biosynthetic process
   occurs in: liver [PMID 27940000]

19. activity of Scp2 [PMID 27940000]
   is causally upstream of or within step 20 (triglyceride biosynthetic process) [PMID 27940000]

20. triglyceride biosynthetic process
   occurs in: liver [PMID 27940000]

21. activity of Fabp1 [PMID 27940000]
   is causally upstream of or within multicellular organism growth [PMID 27940000]

22. activity of Scp2 [PMID 27940000]
   is causally upstream of or within multicellular organism growth [PMID 27940000]

23. activity of Scp2 [PMID 27940000]
   is causally upstream of or within step 24 (gene expression) [PMID 27940000]

24. gene expression
   input: Fabp1 [PMID 27940000]

Gene products: Fabp1, Scp2